SynGO synapse annotation of Chmp4bl1
GO-CAM causal activity model. Organism: Rattus norvegicus.
Rationale: Authors found CHMP4B present in synaptoneurosomal fractions from rat cortical lysates and highly enriched in PSDI fractions. PSDI fractions are the insoluble material obtained by treating synaptoneuronamal fractions with Triton X100. Unlike PSD95, CHMP4B was solubilized after treatment of this fraction with more stringent detergents, suggesting that it is a peripherally attached PSD protein.. Experimental description: From M&M: Pregnant Oncins France souche A (OFA; a substrain of Sprague Dawley) rats (Charles River) were used for primary neuron cultures, and 2-month-old OFA rats of both sexes were used for biochemical analysis of brain tissue. 14/6/2017 Pim: In rat no reviewed sequences exist and protein names "Chmp4bl1" and "Chmp4b" are filed under a single non-reviewed sequence.
Gene products: Chmp4bl1

Annotated activities:
1. activity of Chmp4bl1 [PMID 25698751]
   occurs in: postsynaptic density (part of brain) [PMID 25698751]